Possible Homo sapiens genes, matched automatically to the figure's text: EBF2, EBF1

Caption: KEGG pathway of ethylene biosynthesis and signal transduction pathway mapped with Rafflesia cantleyi unigenes. Green outlined boxes represent up-regulated unigenes while the red outlined box represents a down-regulated unigene. ER endoplasmic reticulum; ACO 1-AMINOCYCLOPROPANE-1-CARBOXYLATE OXIDASE; ACS 1-AMINOCYCLOPROPANE-1-CARBOXYLATE SYNTHASE; CTR1 CONSTITUTIVE TRIPLE RESPONSE 1; EBF1/2 EIN3-BINDING F-BOX PROTEIN; EIN2 ETHYLENE-INSENSITIVE 2; EIN3 ETHYLENE-INSENSITIVE 3; ERF1/2 ETHYLENE-RESPONSIVE TRANSCRIPTION FACTOR 1/2; ETR ETHYLENE RECEPTOR; MPK6 MITOGEN-ACTIVATED PROTEIN KINASE 6; SIMKK MITOGEN-ACTIVATED PROTEIN KINASE KINASE.
Paper: Transcriptome analysis of Rafflesia cantleyi flower stages reveals insights into the regulation of senescence. Nur-Atiqah Mohd-Elias, et al. Sci Rep. 2021;11:23661. PMC8654902, F4
Pathway figure: Transcriptome analysis of Rafflesia cantleyi flower stages reveals insights into the regulation of senescence
